Relations of Homo sapiens O-octanoyl-L-carnitine in HumanCyc, through Pathway Commons
The pairs below are inferred automatically from reactions and complexes. Any citations are for those, not for the pair itself.

O-octanoyl-L-carnitine is produced from (R)-carnitine [PMID 1735445, 1988962, 2355017, 6361812, 7892212, 20413428 and 1 more]; octanoyl-CoA(4-) [PMID 1735445, 1988962, 2355017, 6361812, 7892212, 20413428 and 1 more].